Possible Homo sapiens genes, matched automatically to the figure's text: CASP14, RIPK3, CASP12, CASP6, RIPK1, CASP2, PYCARD, CASP3, CASP1, CASP7, NCAPG2, CASP10, CASP5, CASP4, CASP8, CASP9, PARP1

Caption: Necroptosis and pyroptosis both lead to the loss of cell membrane integrity. Necroptosis can be initiated by extracellular ligands interacting with their cognate cell surface receptors (DRs, death receptors; TLR, Toll-like receptors) or by varied intracellular stress signals (physicochemical stress). One pathway involves activation of RIPK1 and RIPK3, which leads to mitochondrial malfunction. Intracellular stress can also activate PARP1, which can signal for mitochondrial dysfunction potentially involving RIPK1 (sometimes referred to as the parthanatos death pathway). The inflammasome (NLR/ASC) may signal directly for necroptosis induction or indirectly via caspase 1 leading to pyroptosis, which also results in cell lysis but induces DNA degradation similar to apoptotic cell death. Caspase 11 can signal directly for a pyroptosis-like cell death or indirectly via NLR/ASC to activate caspase 1–dependent pyroptosis signaling. The cell may attempt to inhibit cell membrane lysis either by recruitment of lysosomal membranes to the cell surface to repair the cell membrane or by cross-linking annexin-1 on the cell surface and thus leading to formation of a stable apoptotic envelope. Necrotic cell death is inflammatory as it leads to spilling of the intracellular contents into the extracellular milieu. Mtb has been associated with both the induction of necrosis pathways and the inhibition of the inhibitory mechanisms. Programmed necrosis of Mtb-infected host cells leads to bacterial escape, whereas the associated inflammatory response recruits new host cells for extracellular Mtb to infect and replicate in, thus leading to dissemination of infection.
Paper: Interaction of Mycobacterium tuberculosis with Host Cell Death Pathways. Lalitha Srinivasan, et al. Cold Spring Harb Perspect Med. 2014 Aug;4(8):a022459. PMC4109581, F2
Pathway figure: Necroptosis and pyroptosis both lead to the loss of cell membrane integrity
